Decrease, GLUT4 leads to Decrease, Glucose uptake
Key event relationship 2529, AOP-Wiki
Upstream event: Decrease, GLUT4
Downstream event: Decrease, Glucose uptake

Part of:
- Increased tumor necrosis factor (TNF) leading to increased risk of gestational diabetes mellitus (GDM) (AOP 431)